A drug

## Efficacy
Diagnostic aid, Radioactive agent

Name of this drug: Technetium Tc 99m pyrophosphate (USP)
KEGG drug D06045
Also called: Technetium (99mTc) pyrophosphate

## Classification
Anatomical Therapeutic Chemical (ATC) classification > V VARIOUS > V09 DIAGNOSTIC RADIOPHARMACEUTICALS > V09B SKELETON > V09BA Technetium (99mTc) compounds > V09BA03 Technetium (99mTc) pyrophosphate

## Comment
Component of Technescan PYP kit (TN), Phosphotec (TN), Techne pyrohosphate kit (TN)
ATC code: V09BA03
Chemical structure group: DG01191
Product (DG01191): D06045<US> D08765<JP>
Product (mixture): D08765<JP>

## Cross-references
PubChem: 47207703
